Curated chemical-gene interactions, Comparative Toxicogenomics Database
Organism: Homo sapiens

The compound results in decreased expression of mRNA:
- AACS, AARS1, AARS2, LMTK1, ABAT, ABCA3, ABCB8, ABCC4, ABCD1, ABHD11, ABHD15, ABHD16B, ABHD8, ABI3, ACAA2, ACACB, ACAD10, ACAD9, ACAT2, ACBD4, ACKR2, ACKR3, ACOT13, ACOT4, ACOT7, ACP2, ACTB, ACTL10, ADA2, ADAMTS1, ADAT1, ADCY10P1, ADGRB2, ADGRG1, ADGRG3, ADGRG5, ADHFE1, ADM2, ADNP2, ADPRH, ADRB2, ADSS1, AGA, AGAP2, AGFG2, AGGF1, AGTRAP, AIFM2, AK9, AKAP5, AKNA, AKR1C3, AKR1C8, ALDH16A1, ALDH18A1, ALDH3A2, ALG1, ALG10, ALG10B, ALG8, ALKBH6, AMER1, AMT, AMZ1, ANKAR, ANKEF1, ANKHD1-EIF4EBP3, ANKRD36B, ANKRD42, ANO10, ANO8, ANXA2R, ANXA6, ANXA9, AOAH-IT1, AP4M1, APH1B, APLF, APOBEC3F, APOBEC3G, APRT, ARHGAP11A, ARHGAP33, ARHGAP4, ARHGEF6, ARHGEF9, ARL10, ARL6IP6, ARMC6, ARMCX4, ARRB1, ARRDC5, ARSA, ARSD, ARV1, ASB16-AS1, ASB2, ASF1B, ASPHD2, ASTE1, ATF7IP, ATP10D, ATP1A1-AS1, ATP2A3, ATP5IF1, ATP6V0E2-AS1, ATP8B4, ATPSCKMT, ATRAID, ATRIP, AZIN2, B3GALNT1, B3GALT6, B4GALT6, B4GALT7, BAIAP2-DT, BBS12, BCAT2, BCDIN3D, BCKDK, BCL2L13, BCL9, BIVM, BMP8B, BORCS7, BORCS8, BRCA1, BRCA2, BRI3BP, BRIP1, BRME1, BRSK1, BSPRY, BST2, BTG2, BTN2A3P, BYSL, C11orf21, C11orf24, C11orf98, C12orf43, C14orf93, C16orf54, C17orf75, C18orf54, C1orf162, C1orf216, C1orf74, C1QTNF6, C1RL (PMID 29301935)
- C1RL-AS1, C22orf46P, C3orf18, C5, C5orf63, C8orf82, CA13, CAAP1, CACFD1, CACNA2D2, CACNB1, CAD, CAHM, CALHM2, CAPN12, CARD6, CARD9, CARF, CARNS1, CATSPER1, CBR1, CBR4, CBX5, CCDC102A, CCDC120, CCDC136, CCDC142, CCDC146, CCDC152, CCDC18, CCDC28B, CCDC34, CCDC39, CCDC71, CCDC71L, CCDC86, CCL14, CCNJL, CCR1, CCR5, CD226, CD40, CD52, CD72, CD83, CD93, CDC25A, CDC42BPG, CDC45, CDC6, CDC7, CDCA7, CDHR1, CDK2, CDK4, CDK9, CDRT15P1, CDT1, CEACAM21, CELSR2, CENPB, CENPH, CENPI, CENPK, CENPS, CENPU, CEP126, CEP19, CES2, CES4A, CETN3, CFAP100, CFAP44, CHAC1, CHAF1B, CHD4, CHEK1, CHMP6, CHPF2, CHRM3-AS2, CHST14, CHST2, CHTF8, CIMAP2, CISD3, CISH, CITED4, CLCF1, CLCN2, CLCN3, CLEC12A, CLIC3, CLSPN, CLUHP3, CMKLR1, CNPY4, CNR2, COA3, COA4, COPG2, COQ5, COQ9, CORO1A, CORO1B, COX18, CPT2, CRACR2B, CREB3L4, CRTAM, CSF2, CSTF2T, CTPS1, CTSO, CTSW, CUTALP, CX3CR1, CXCR1, CXCR3, CXorf65, CXXC4, CXXC5, CYB561A3, CYB561D2, CYB5D2, CYB5R1, CYP2R1, CYP2T1P, CYP4F35P, CYP4V2, CYSLTR1, CYTL1, DAD1, DARS2, DBH-AS1, DBN1, DBNL, DCLRE1A, DCLRE1C, DCP1B, DCTPP1, DDX28, DEFA3, DEFA4, DERA, DESI1, DET1, DGKK, DGUOK-AS1, DHCR24, DHCR7 (PMID 29301935)
- DHFR, DHFR2, DHRS11, DICER1-AS1, DLEC1, DMAC2L, DMTN, DNAH1, DNAJB12, DNAJC30, DNAJC3-DT, DNASE1, DNASE1L1, DNHD1, DNMT3B, DNPH1, DOC2GP, DOCK9-DT, DOK1, DPEP2, DPF3, DPP3, DPY19L3, DRAXIN, DRC2, DRC4, DSCC1, DTD2, DTL, DUOX1, DUS4L, DUSP23, DUSP28, DUSP4, DUSP6, DYNLL1, E2F1, EBP, EEF2KMT, EFHC2, EGR1, EGR2, EHD3, EID1, EID2, EIF3EP1, EIF5A2, ELAC1, ELMOD2, ELOVL6, ELP6, EME1, EMG1, EMILIN2, ENOSF1, ENPP5, ENTPD5, EOGT, EPHA1, EPM2AIP1, EPOP, EPOR, EPS8L1, ERBB2, ERCC4, ERCC6L2, ERG28, ERMAP, ERVK13-1, ESYT1, EXO5, EXOC3-AS1, EXOC7, EXOSC2, EXOSC4, EZR, F2RL3, FAAP100, FAAP24, FABP5, FADD, FADS1, FADS2, FAH, FAHD1, FAHD2CP, FAIM, FAM114A2, FAM131B, FAM149B1, FAM161A, ZBED8L, FAM227B, FAM50B, FAM86B3P, FAM86C1P, FAN1, FANCA, FANCF, FANCL, FASLG, FBP1, FBXO2, FBXO4, FBXO41, FBXW8, FCER1G, FCGR2C, FCGR3A, FCRL6, FCRLB, FES, FGFRL1, FGL2, FMO4, FNBP1P1, FOXD2-AS1, FOXN3-AS1, FOXRED1, FPGS, FRAT1, FRY, FSD1, FUOM, FUT7, FUZ, FXN, G6PD, GADD45B, GADD45G, GALNT6, GALT, GAREM2, GATD3, GBA1, GCDH, GDPGP1, GEMIN7, GEN1, GGACT, GGT7, GHDC, GIMAP8, GIN1, GINS1, GINS2, GINS3, GINS4, GLI4, GLIPR2 (PMID 29301935)
- GLYCTK, GMIP, GMPR, GNA12, GNGT2, GOLGA2P5, GOLGA8N, GOLGA8O, GOLGA8R, GPA33, GPAA1, GPANK1, GPAT2, GPATCH4, GPR132, GPR171, GPR25, GPR34, GPR61, GPR68, GPR82, GPRIN1, GPT2, GPX7, GRID2IP, GRIK4, GRK6, GSN, GSPT2, GSTK1, GSTM4, GTF2H3, GTF2H5, GTPBP2, GTPBP3, GVINP1, GYPE, GYS1, GZMA, GZMB, GZMH, GZMM, H2AJ, H6PD, HACD4, HAUS1, HAUS7, HCG11, HCG18, HCG25, HCG4P7, HCP5, HDDC3, HDHD3, HDX, HEATR9, HELLS, HELQ, HEMK1, HENMT1, HEXD, HINT2, HIRIP3, HIVEP3, HLA-DMB, HLA-DPA1, HLCS, HMGB3P32, HNRNPM, HOMEZ, HOOK2, HOPX, HOXC4, HPDL, HPF1, HPS6, HSD17B1P1, HSD17B8, HSPA1A, HSPA1L, HSPA6, HSPBP1, HTRA2, HYLS1, ID2, IER2, IER3, IER5, IFI27L2, IFI35, IFITM2, IFNG, IFT27, IFT70B, IFT80, IFT88, IGHV1-3, IGHV1OR15-3, IGHV3-23, IGHV4OR15-8, IGSF8, IKBKE, IKZF2, IKZF3, IKZF4, IL11RA, IL12RB1, IL17RC, IL27RA, IL2RA, IL9R, ILF3-DT, IMPA2, IMPACT, INAVA, INO80B, INTS5, INTS6-AS1, KLHL27, IQCC, IQCN, IQSEC3, IRF8, ISCA2, ITGA1, ITGA10, ITGAL, ITGB2, ITGB2-AS1, ITGB7, ITPRIPL1, IVD, JAG2, JMJD4, JRKL, JUN, JUNB, KANK3, KCNA3, KCNA6, KCTD11, KDM7A-DT, KDM8, KIAA0040, KIR2DL4, KIR3DL1, KIT, KITLG, KLF8, KLHDC7B (PMID 29301935)
- KLKB1, KLRC1, KLRD1, KLRF1, KLRG1, KNTC1, KRABD2, KRABD3, KRCC1, KRI1, KRT81, KRT86, KRT8P12, L3MBTL1, LACC1, LACTB2, LAIR1, LANCL2, LAT, LCK, LCMT2, LDLR, LDLRAD4, LEAP2, LENG9, LFNG, LGALS9C, LIG4, LIM2, LIMD2, LINC01588, LINC02908, LINC02910, LINGO3, LIPC, LIPE, LMLN, LPAL2, LPAR6, LPP-AS2, LRFN3, LRRC14, LRRC27, LRRC37A17P, LRRC37A9P, LRRC43, LRRC75A, LRRC75B, LRRCC1, LRRFIP1P1, LRRIQ3, LRRN2, LTA, LTB, LTBP4, LY75, LYPLAL1, LYRM2, LYSMD4, MAGEF1, MAGEH1, MAGI2, MAGIX, MAGOHB, MAP10, MAP3K6, MAPK11, MAPKAPK3, MARCKSL1, MAST4, MAVS, MBLAC2, MBTPS2, MCM10, MCM2, MCM3AP-AS1, MCM4, MCM5, MCM6, MECR, MED22, MEGF10, MEGF8, MEI1, METTL1, METTL23, METTL4, MGAT2, MGME1, MID1IP1, MIOS, MIR142, MIR146A, MIR22HG, MIR4489, MISFA, MKS1, MLC1, MLH1, MLLT11, MLYCD, MMP25, MOB3A, MOCS3, MOSPD3, MPIG6B, MPND, MPV17L2, MR1, MRM1, MRTFB, MRTO4, MSH5, MSRB2, MST1P2, MSTO1, MTHFD1, MTHFD2L, MTHFR, MTMR9LP, MTND4P12, MTND6P4, MTX1, MYBBP1A, MYC, MYD88, MYH3, MYL12A, MYO1E, MYO1G, MYO5B, MYOM1, MYORG, EEF1AKMT1, NAA40, NAA80, NABP1, NAGA, NAGLU, NALF1, NCDN, NCR1, NCR2, NCR3, NCR3LG1, NDUFA6-DT, NDUFA8, NDUFAF1, NDUFAF3, NDUFV3 (PMID 29301935)
- NEK8, NEK9, NEMP2, NFE2L3, NFKBIZ, NHLRC1, NICN1, NIFK-AS1, NINL, NIPSNAP1, NLRX1, NMRAL1, NMUR1, NOD2, NOXA1, NPPA-AS1, NPTXR, NR1H3, NRBP2, NRM, NUBP1, NUDT16, NUDT18, NUDT22, NUDT6, NUDT8, NXT2, OAS3, OBSCN, OCEL1, ODAD1, OGG1, OIP5, OR7E128P, OR7E38P, ORAI2, ORC1, ORMDL2, OSM, OTUD6B-AS1, OXLD1, PABIR1, PAGR1, PAICS, PAOX, PAPSS1, PAQR4, PAQR8, PARK7, PARVG, PAXIP1-DT, PCK2, PCNA, PCTP, PCYOX1, PCYOX1L, PDGFRB, PDLIM2, PEAK3, PEX10, PEX11B, PEX12, PEX39, PFAS, PFN1, PGLS, PHETA2, PHF19, PHF23, PHF7, PHLDB3, PHOSPHO1, PHYH, PIGM, PIGP, PIGV, PIGW, PIK3R3, PKD2, PKN3, PLCH2, PLEKHA3P1, PLEKHG2, PLEKHG3, PLEKHG4, PLOD1, PLPP6, PLTP, PLXDC2, PLXNA4, PMVK, PNP, PNPLA4, PODN, PODXL2, POLA1, POLA2, POLE2, POLR1A, POLR1HASP, POLR2J2, POLR3GL, POLR3H, POMC, POP1, POP4, POP5, POU2F2, PPFIA3, PPIL1, PPIL2, PPM1M, PPP1CA, PPP1R10, PPP1R26, PPP2R1B, PRF1, PRIM1, PRIMPOL, PRKCQ-AS1, PRMT6, PROB1, PROSER3, PRRT3, PRSS30P, PRSS57, PRUNE2, PRXL2B, PSAT1, PSD4, PSKH1, PSMB8-AS1, PSMG3-AS1, PSMG4, PTGDR, PTGES3P2, PTPRCAP, PTPRN2, PUDP, PURB, PWWP3A, PXMP4, PYCARD, PYM1, QNG1, RAB23, RAB30-DT, RAB37, RAB29, RABGEF1P1 (PMID 29301935)
- RABL2A, RABL3, RAD50, RAD51, RAD51AP1, RAD51-AS1, RAD51C, RAD54L, RAG1, RANBP6, RAP2B, RARG, RASA3-IT1, RASSF1, RASSF2, RASSF4, RBL1, RBM12B, RBM15B, RBM43, RBM45, RBM8A, RCBTB2, RCCD1, RECQL4, REEP6, RFC3, RFLNB, RFT1, RFX5, RGL4, RGS16, RGS17, RGS19, RHOBTB2, RIBC2, RIMS3, RIOX1, RIPK3, RMDN1, RMI1, RMI2, RMND5B, RNASEH1-DT, RNASEH2A, RNF170, RNF215, RNF26, RNU5B-2P, RNU6-510P, ROBO3, RRN3P3, RSPO4, RTKN, RTL6, RTL8A, RTN4IP1, RUVBL1, RWDD2B, RXYLT1, S100A4, S100B, S1PR2, S1PR4, SALL4, SAMD10, SAMD9, SAMD9L, SAMHD1, SAPCD1, SARDH, SAYSD1, SCFD2, SCIMP, SCNN1D, SCRN3, SDHAF3, SDHAP3, SDR42E1, SELL, SELENON, SEPTIN8, SETMAR, SFXN2, SH2D3A, SH2D3C, SH3BGRL3, SH3BP1, SH3BP2, SH3GLB2, SHMT1, SIGLEC10, SIGLEC7, SIRT3, SIRT4, SIRT5, SKA2, SLC12A8, SLC16A11, SLC16A5, SLC16A8, SLC18B1, SLC1A4, SLC1A5, SLC1A7, SLC22A23, SLC25A10, SLC25A11, SLC25A15, SLC25A19, SLC25A20, SLC25A22, SLC25A23, SLC25A35, SLC25A45, SLC27A3, SLC29A1, SLC2A11, SLC2A6, SLC30A9, SLC33A2, SLC35A4, SLC35B3, SLC35C1, SLC37A4, SLC39A4, SLC46A3, SLC49A3, SLC4A4, SLC4A8, SLC9A8, SLFN11, SLFN5, SMC1B, SMIM14, SMIM19, SMPD3, SMPD4P1, SMUG1, SMYD5, SNAPC5, SNAPIN, SNX17, SNX24, SNX32, SOCS1, SOCS2, SP4, SPATA41, SPDL1 (PMID 29301935)
- SPDYE3, SPMIP4, SPN, SPNS3, SPRYD4, SPSB1, SPTB, SQLE, SRA1, SRBD1, SRR, ST3GAL2, STAP1, STARD4-AS1, STK16, STMN1, STN1, STOM, STOML1, STRADA, STS, STX18-AS1, STYK1, STYXL1, SUOX, SUSD1, SUSD3, SUV39H2, SWT1, SYCP2, SYNE3, SYNJ2, SZT2, TADA3, TAF1B, TAF9B, TANGO6, TASOR, TBC1D10C, TBL2, TCEAL3, TCEANC2, TCF19, TCTA, TDRKH, TECPR2, TEDC1, TEDC2, TES, TESC, TESPA1, TFAP2E, TFB1M, TFR2, THAP2, THAP7, THEM4, THNSL1, THOC6, THTPA, TICAM1, TIGD2, TIGD5, TIGD6, TIGIT, TIMELESS, TIMM8A, TIMM8B, TIMMDC1, TINF2, TIPIN, TKFC, TLR1, TM7SF2, TMC6, TMCC1-DT, TMCO6, TMEM102, TMEM107, TMEM128, TMEM141, TMEM169, TMEM177, TMEM185B, TMEM187, FAABTP, TMEM198B, TMEM209, TMEM218, TMEM229B, TMEM254-AS1, CDC50B, TMEM44-AS1, TMEM53, TMEM69, TMEM80, TMEM9, TMEM97, TMT1A, TNF, TIPE2, TNFRSF9, TNFSF10, TNFSF11, TNFSF14, TOE1, TOLLIP-DT, TOMM22, TOMM40L, TOR1A, TP53TG1, TPCN1, TPCN2, TPGS2, TPM3P9, TRAC, TRAF1, TRAF3IP3, TRAPPC6A, TRARG1, TRBJ2-3, TRBJ2-6, TRDC, TRDJ3, TRDJ4, TRDMT1, TRDV3, TRGC1, TRGC2, TRGJP1, TRGV10, TRGV5P, TRGV7, TRGV9, TRGVA, TRIM17, TRIM59, TRIM66, TRIM69, TRIOBP, TRMT13, TRMT1L, TRMT61B, TRUB2, TSPAN31, TSPAN32, TSPAN5, TSPOAP1-AS1, TSPYL3, TSPYL5 (PMID 29301935)
- TSSK6, TST, TTC12, TTC13, TTC16, TTC22, TTF2, TTLL1, TTLL12, TTN, TTN-AS1, TTPAL, TUBA1B, TUBA1C, TUBA4A, TUBB, TUBG1, TUBGCP5, TYMP, TYMS, TYROBP, UBE3B, UBL7-DT, UBLCP1, UBXN11, UBXN8, UCK2, UCP2, UEVLD, UHRF1, ULBP2, UMPS, UNC50, UQCC2, UROS, USP30-AS1, USP40, USP5, USP54, UXS1, VARS1, VASP, VILL, VMAC, VN1R83P, VSIR, WAC-AS1, WDHD1, WDR27, WDR4, WDR5B, WDR73, WDR77, WDR88, WDR91, WIZ, XCL2, XRCC2, YIF1A, ZBED10P, ZBED5-AS1, ZBTB12, ZBTB42, ZBTB9, ZC3H10, ZC3H12A, ZC3H4, ZDHHC24, ZFP3, ZFP41, ZFP62, ZFP69, ZFP90, ZIK1, ZKSCAN3, ZKSCAN4, ZKSCAN5, ZKSCAN7, ZMAT1, ZNF101, ZNF117, ZNF132, ZNF135, ZNF154, ZNF17, ZNF175, ZNF181, ZNF189, ZNF195, ZNF204P, ZNF205-AS1, ZNF213, ZNF223, ZNF226, ZNF22-AS1, ZNF232, ZNF234, ZNF252P, ZNF257, ZNF268, ZNF287, ZNF300, ZNF302, ZNF311, ZNF319, ZNF324B, ZNF347, ZNF37A, ZNF37BP, ZNF396, ZNF415, ZNF416, ZNF417, ZNF418, ZNF426, ZNF429, ZNF43, ZNF439, ZNF446, ZNF45, ZNF469, ZNF470, ZNF480, ZNF485, ZNF491, ZNF493, ZNF497, ZNF500, ZNF501, ZNF502, ZNF512, ZNF512B, ZNF513, ZNF514, ZNF518A, ZNF518B, ZNF527, ZNF528, ZNF543, ZNF546, ZNF552, ZNF557, ZNF558, ZNF559, ZNF561, ZNF561-AS1, ZNF572, ZNF576, ZNF583, ZNF585B (PMID 29301935)
- ZNF594, ZNF599, ZNF600, ZNF606, ZNF607, ZNF611, ZNF613, ZNF619, ZNF620, ZNF623, ZNF629, ZNF641, ZNF658, ZNF660, ZNF665, ZNF668, ZNF669, ZNF672, ZNF681, ZNF683, ZNF69, ZNF691, ZNF70, ZNF701, ZNF702P, ZNF737, ZNF747, ZNF75A, ZNF763, ZNF765, ZNF772, ZNF780A, ZNF780B, ZNF79, ZNF790, ZNF792, ZNF80, ZNF829, ZNF831, ZNF837, ZNF839, ZNF844, ZNF846, ZNF879, ZNF880, ZNG1A, ZNRD2-DT, ZRANB2, ZSCAN12, ZSCAN16, ZSCAN30, ZSCAN31, ZSWIM4, ZWINT (PMID 29301935)
- CDKN1A, INPP5F, TMOD2 (PMID 33770205)
- DICER1 (PMID 25351418)

The compound results in increased expression of mRNA:
- ABCB1, ABCC2, ABCG1, ABITRAM, ABLIM1, ABLIM3, ABTB3, ACAP2-IT1, ACBD5, ADAMTS4, ADAMTSL1, COQ8A, ADIPOR1, ADORA2A, ADPRM, AFTPH, AGO2, AGPAT4, AK4, AKAP17A, AKT3, ALDOC, AMMECR1, ANKRD28, ANKRD37, ANKRD54, ANKZF1, ANP32B, AP4B1-AS1, APOA1-AS, APPL2, ARAF, ARAP1, ARAP2, ARG1, ARHGAP12, ARHGAP8, ARHGEF17, ARHGEF7, ARID4A, ARIH1, ARK2N, ARL5B, ARL8A, ARL8B, ARRDC3, ASAP1, ATF2, ATF4, ATG2B, ATL2, ATOSA, ATP11B, ATP2B1, ATP6V1D, ATXN1, ATXN2L, AUH, AVL9, AXIN1, AZIN1, B3GAT1, BACH1, BACH2, BAG1, BANP, BASP1, BCAR3, BCLAF1, BLTP3B, BMAL1, BMPER, BNIP3, BNIP3L, BRAF, BRD4, BRI3, BROX, BRWD1, BTG1, BTNL10P, C14orf132, C15orf61, C1orf174, C1orf21, C1QTNF4, C2CD2L, C2orf76, C6orf136, C9orf72, CALCR, CAMK2D, CAMLG, CARMIL3, CASC3, CCDC154, CCDC186, CCDC28A, CCNB1, CCNG1, CCNG2, CCNH, CCNI, CCSAP, CCSER2, CCT6A2P, CD109, CD163, CD44, CD48, CD6, CDC37L1, CDC40, CDK11A, CDK16, CDK7, CDR2, CEMIP, CEP135, CEP170, CFDP1, CHD1, CHIC2, CHLSN, CHMP4BP1, CHN1, CHN2, CHORDC1, CILK1, CIRSR, CLASP1, CLCN7, CLDN15, CLEC2B, CLIC5, CLK1, CLK3, CLK4, CLN8, CNBP, CNNM2, CNOT3, COL8A2, COPS2, COXFA4L3, CRBN, CREBRF, CRTC2, CRTC3, CRY1 (PMID 29301935)
- CSDE1, CSGALNACT2, CSNK1G3, CSNK2A2, CSRNP1, CTNND1, CTSL, CUL4A, CXCL10, CXCL8, CXCR4, CYSTM1, CYTIP, DAAM1, DCAF10, DCK, DCP1A, DCP2, DCXR, DDI2, DDIT3, DDX31, DDX39A, DDX3Y, DENND5B, DGKB, DGKD, DHX40, DLST, DNAJB2, DNAJB9, DNAJC2, DNAJC25, DNM2, DOCK4, DPH7, DPYSL3, DRD4, DRG1, DSEL, DSP, DTNA, DTNBP1, DUSP10, DUSP2, DYM, DYNC1LI2, E2F5, EEF2, EEIG2, EGFEM1P, EGLN1, EHMT2, EIF2AK3, EIF3F, EIF3FP3, EIF4B, EIF4BP3, EIF4BP6, EIF4BP7, ELF1, ELN, ENC1, ENO2, EPB41, EPB41L4A-AS1, EPG5, EPHB1, EPS15L1, ERF, ERGIC1, ERMN, ERMP1, ERN1, ERO1B, ESCO1, ESYT2, ETV6, EVI2B, EXPH5, FAM162A, FAM3C, TENT5A, FAM53B, FAM53C, FAM76B, SACK1G, FAM91A1, FBXL20, FBXO11, FBXO25, FBXO30, FBXO32, FBXO33, FBXO34, FBXO7, FBXW10, FBXW11, FBXW7, FCHO2, FEM1B, FEM1C, FHIP2A, FKBP4, FLCN, FLI1, FMR1, FNBP4, FNIP1, FNIP2, FOSL2, FOXJ2, FOXJ3, FOXK1, FOXN3, FOXP1, FRAT2, FRMD6, FXR2, FYN, G0S2, GAB2, GAL3ST1, GAN, GAPDH, GARRE1, GAS2L3, GAS5, GATAD2B, GFI1, GFOD1, GFRA1, GGA2, GH1, GID4, GIGYF1, GKAP1, GMEB2, GNA13, GNA15, GNAL, GNPDA1, GNPTAB, GNRH1, GOLGA8EP, GOLGA8F, GOLT1B, GPCPD1, GPI, GPR137B (PMID 29301935)
- GPR183, GPRIN3, GPX4, GRAMD1C, GREM2, GRK2, GRK5, GSG1L, GTPBP1, H2AC25, HAVCR1, HBP1, HCAR2, HCAR3, HDAC5, HDAC7, HEATR5A, HECA, HELZ, HERC5, HINT3, HIPK1, HIVEP2, HK2, HMGA1, HMGB2, HMGXB3, HMGXB4, HMOX1, HNRNPU, HOGA1, HR, HSBP1L1, HSD17B11, HSD17B13, HSD17B7P2, HSDL1, HSF1, IFI16, IFI44, IFIT1, IFIT2, IFNGR1, IFNGR2, IGBP1, IGFBP2, IKZF5, ILKAP, ING2, INSIG1, IPMK, IPO7, IRS2, ISLR, ITGAX, ITPKB, JADE1, JAG1, JAK2, JAZF1, JAZF1-AS1, JMJD1C, JMJD6, JMY, KAT7, KBTBD2, KCMF1, KCNJ15, KCNK2, KCTD9, KDELR1, KDM3A, KDM6A, KDM7A, KIF13A, KIFC3, KIR3DX1, KLF16, KLF3, KLF6, KLF9, KLHDC4, KLHL2, KLHL21, KLHL24, KLHL28, KLHL6, KMT2E, KPNA4, KPNA5, KSR1, L3MBTL4, LAYN, LCMT1, LDHA, LDHAP4, LEPROTL1, LGALS3, LILRB3, LIMS2, LIN7B, LIN7C, LINC01619, LINGO2, LIPT1, LITAF, LMNB1, LONRF1, LRRC25, LRRC58, LRRC8D, LRRN1, LSM12, LSM12P1, LSM14A, LSM14B, LUZP1, LYAR, MACO1, MAFG, MANBA, MAP2K1, MAP2K2, MAPK1, MAPK6, MAPKAPK2, MARCHF3, MARCHF5, MARF1, MARK4, MCOLN3, MCTP1, MCU, MCUB, MDM2, MED13L, MED30, METRNL, MGAT4A, MGAT4B, MICA, MIGA1, MINDY2, MIPEPP3, MIR210HG, MIR29A, MIR3936, MKX, MLLT10, MLLT3 (PMID 29301935)
- MMS19, MNT, MOB2, MOXD1, MPHOSPH9, MPP7, MT1DP, MT1E, MT1F, MT1G, MT1H, MT1HL1, MT1JP, MT1L, MT1M, MT1X, MT1XP1, MT2A, MT2P1, MT4, MTMR3, MXD4, MXI1, MYLIP, MZT1, N4BP2L1, NACA, NADK2, NAMPT, NAP1L1, NAPA, NAPB, NARF, NATD1, NBPF15, NCK1, NCOA3, NCOA7, NCOR2, NDEL1, NDRG1, NDUFA13, NDUFA9, NDUFAF5, NDUFV2, NECAP1, NEK2, NEK7, NELFA, NFATC1, NFATC2, NFIL3, NFIX, NGFR, NKIRAS1, NOP53, NPC1, NPC2, NPEPPS, NPIPB15, NR1D1, NR1D2, NR4A2, NSD3, NSMCE2, NT5C3A, NTAN1, NTMT1, NUAK1, NUFIP2, NUP58, OCIAD2, ODC1, OGA, OLFML2B, OPTN, OSBP, OSBPL7, OSER1, OSGIN2, OTUD1, OTUD3, OXR1, P2RX7, P4HA1, PA2G4P1, PABPC1, PACS1, PAIP1, PAIP2B, PATL1, PAXBP1, PCBP2, PCGF5, PDE4D, PDHX, PDK1, PDXDC1, PDXDC2P, PDZD8, PELI1, PELI2, PER1, PFKFB4, PFKP, PGM3, PHF1, PHF3, PI4K2A, PIK3AP1, PIK3C2A, PIK3CA, PIK3CD, PIK3CG, PIK3IP1, PIK3R1, PIK3R5, PIK3R6, PIM3, PITHD1, PITPNC1, PKN2, PLAG1, PLCG1, PLCG2, PLCL2, PLCXD2, PLD6, PLEKHA3, PLEKHA8, PLEKHM3, PLIN2, PLPP3, PMEPA1, PNMA2, PNRC1, POLR1D, POU3F1, PPFIA4, PPIL4, PPM1A, PPP1R15A, PPP1R16B, PPP1R2, PPP3CC, PPP3R1, PPTC7, PRAG1, PRDM6, PRDX6 (PMID 29301935)
- PRKY, PRRX1, PSME4, PTK2B, PTP4A1, PTPN12, PTPN2, PTPRB, PTPRM, PWWP2B, QKI, RAB11FIP4, RAB12, RAB13, RAB18, RAB27B, RAB38, RAB3B, RAB9A, RABGGTB, RAD21, RAD23B, RAF1, RALA, RANBP9, RAPGEF1, RASA3, RASGEF1B, RASSF3, RBM15, RBM22, RBM33, RBM38, RBM44, RBM5, RBMS1P1, RBMX2, RBPJ, RBPMS2, RCOR3, RENBP, RFTN2, RGCC, RGPD8, RGS1, RGS2, RHEBL1, RHOBTB3, RHOQ, RICTOR, RIOK3, RIPK2, RLF, RN7SL280P, RNF122, RNF149, RNF19A, RNF19B, RNF216, RNF38, RNF44, RNMT, RNU1-16P, ROCK2, RORA, RRAGC, RRAGD, RREB1, RSF1, RSRP1, RWDD1, RYBP, RYK, SAFB, SAFB2, SAMTOR, SAP30, SARAF, SASS6, SBDSP1, SCAMP1, SCYL2, SDCBP, SDCBP2, SEC24B, SECTM1, SEPTIN7, SERINC1, SERINC5, SESN1, SESTD1, SETBP1, SETD2, SF3A1, SF3A2, SGK1, SGMS1, SGSH, SH2D1A, SH3D19, SH3PXD2A, SIAH1, SIK3, SKIC3, SLC14A1, SLC18A2, SLC1A1, SLC22A2, SLC25A26, SLC25A33, SLC25A36, SLC26A11, SLC2A13, SLC2A3, SLC30A1, SLC31A1, SLC3A2, SLC43A2, SLC43A3, SLC6A14, SLC6A4, SMAD7, SMIM29, SMN1, SMNDC1, SNHG32, SNHG6, SNHG7, SNORD6, SNPH, SNX25, SOCS3, SOCS6, SORL1, SP100, SPAG9, SPART, SPOPL, SPRY1, SPRY2, SQSTM1, SRRM1, SRSF7, SS18L1, SSH2, ST8SIA6, ST8SIA6-AS1, STAT5A, STAT5B, STAU1 (PMID 29301935)
- STK11IP, STK17A, STK35, STRBP, STRN, STRN4, STX7, SUCNR1, SUCO, SUMO2P17, SWAP70, SYDE1, SYF2, SYNE2, SYTL2, SYTL3, TAB2, TAF1D, TAF3, TAF4, TAGLN2P1, TAS2R20, TBC1D15, TBC1D17, TBC1D22B, TBC1D2B, TBC1D3F, TBC1D4, TBCD, TBCK, TBL1XR1, TBPL1, TCF7, TCP10L, TCP11L2, TEN1-CDK3, TENM2, TENT4B, TENT5C, TET2, TFAP4, TGFBR2, THAP4, THOC1, THRA, TIAL1, TIMD4, TINCR, TLK1, TLK2, TMEM123, TMEM135, TMEM161B, TMEM170B, TMEM183A, TMEM38B, TNC, TNFAIP3, TNFAIP6, TNIK, TNNT3, TNRC6B, TOLLIP, TOM1, TOMM20, TP53INP1, TPRG1L, TRAF3IP2-AS1, TRAF7, TREM1, TRIM23, TSC1, TSC22D3, TTYH2, TUBB3, TULP4, TWF1, TXNDC16, TXNL1, U2AF1L4, UAP1L1, UBALD1, UBALD2, UBAP1, UBE2B, UBE2F-SCLY, UBE2R2, UBE2V1, UBXN1, UBXN7, UCHL3, UFD1, UGP2, UHRF2, ULK1, USP46, USP53, UVRAG, VAMP2, VAMP4, VAV3, VDAC2, VEGFA, VEGFB, VPS37C, VSTM2A, VWA3B, WAC, WASF2, WDFY1, WDR48, WHAMM, WHAMMP2, WHAMMP3, WHRN, WIPI2, WNT16, WSB2, WTIP, WWC2, XAB2, XPO1, XPO6, XRCC1, YEATS2, YEATS2-AS1, YOD1, YPEL1, YPEL2, YPEL3, YPEL4, YPEL5, YTHDC1, YY1AP1, ZAP70, ZBED6, ZBTB10, ZBTB16, ZBTB20, ZBTB33, ZBTB34, ZBTB43, ZBTB5, ZC3H14, ZDHHC17, ZDHHC20, ZEB2, ZER1, ZFAND2A, ZFAND3 (PMID 29301935)
- ZFAND5, ZFAS1, ZFP36, ZFYVE16, ZHX2, ZNF136, ZNF212, ZNF267, ZNF277, ZNF292, ZNF395, ZNF462, ZNF581, ZNF609, ZNF622, ZNF653, ZNF654, ZNF704, ZNF777, ZRSR2, ZUP1 (PMID 29301935)
- ATF3, FAS, GADD45A (PMID 33770205)

The compound results in decreased cleavage of mRNA:
- MIR200A, MIR200B, MIR429 (PMID 25351418)

The compound results in decreased activity of protein:
- KDM6A, KDM6B (PMID 29301935)

The compound results in decreased expression of protein:
- NCR1, TNFSF11 (PMID 29301935)

Interactions in context:
- the compound inhibits the reaction [IL15 protein results in increased expression of CSF2 protein] (PMID 29301935)
- the compound inhibits the reaction [IL15 protein results in increased expression of IFNG mRNA] (PMID 29301935)
- the compound inhibits the reaction [IL15 protein results in increased expression of IFNG protein] (PMID 29301935)
- the compound inhibits the reaction [IL15 protein results in increased expression of IL10 protein] (PMID 29301935)
- the compound inhibits the reaction [IL15 protein results in increased expression of IL2 protein] (PMID 29301935)
- the compound inhibits the reaction [IL15 protein results in increased expression of TNF protein] (PMID 29301935)

Effects on cell and tissue processes:
- the compound results in decreased histone H3-K27 demethylation, in Killer Cells, Natural (PMID 29301935)
- [the compound results in decreased histone H3-K27 demethylation] which results in increased histone H3-K27 trimethylation, in Killer Cells, Natural (PMID 29301935)
- the compound results in increased negative regulation of cell population proliferation, in Killer Cells, Natural (PMID 29301935)
- [the compound results in increased negative regulation of natural killer cell activation] which results in increased negative regulation of macrophage cytokine production, in Killer Cells, Natural (PMID 29301935)
- the compound results in increased negative regulation of natural killer cell activation, in Killer Cells, Natural (PMID 29301935)
- [the compound results in increased negative regulation of natural killer cell activation] which results in increased negative regulation of osteoclast differentiation, in Killer Cells, Natural (PMID 29301935)
- the compound results in increased positive regulation of histone H3-K27 trimethylation, in MCF-7 Cells (PMID 25351418)

Compound: GSK-J4 (MeSH C000593030)
